3,5-Dinitrobenzoic acid (cpd30679) in ModelSEED biochemistry

formula C7H4N2O6, charge 0, mass 212.0

Formed in:
- 3,5-Dinitrobenzoic acid [inside] <=> 3,5-Dinitrobenzoic acid [outside] (rxn39158)